Organism: Homo sapiens

Regulation collected from pathway and interaction resources:
- C7 (Complement component C7) activates [this gene product] [HINT, Wang; PMID 30552328, 34667172, 36797260]
- Signalling regulators without a cited paper, each inhibits [this gene product]: CD59 [Wang]
- Binding partners, no direction known: C5 [HINT, HPRD; PMID 30552328, 34667172, 3624872, 36797260]; C8A [HINT, HPRD; PMID 21454577, 30552328, 34667172, 36797260, 10387094]

Intercellular roles and location: ecm, extracellular, secreted, transmembrane

Target: C8B
Identifier: P07358
Protein name: Complement component C8 beta chain